Automatic matches of the figure's words to Homo sapiens gene names (unchecked): SLC26A4

Caption: Carotenoid biosynthetic pathway in plants and photographs of Ohbokggul and Gotgam chamoes. GGDP (geranylgeranyl diphosphate); PSY (phytoene synthase); PDS (phytoene desaturase); ZDS (ξ-carotene desaturase); LCYB (lycopene β-cyclase); LCYE (lycopene ε-cyclase); CHXB (β-ring carotene hydroxylase); CHXE (ε-ring carotene hydroxylase); ZEP (zeaxanthin epoxidase); NCED (9-cis epoxycarotenoid dioxygenase).
Paper: Carotenoid Biosynthesis in Oriental Melon (Cucumis melo L. var. makuwa). Pham Anh Tuan, et al. Foods. 2019 Feb;8(2):77. PMC6406825, Figure 1
Pathway figure: Carotenoid biosynthetic pathway in plants and photographs of Ohbokggul and Gotgam chamoes
